Pathway figure: Model of HAV interaction with the dsRNA-induced IRF-3 activation pathway
Paper: Hepatitis A Virus Suppresses RIG-I-Mediated IRF-3 Activation To Block Induction of Beta Interferon. Volker Fensterl, et al. J Virol. 2005 Sep;79(17):10968-10977. PMC1193608, FIG. 8
Candidate Homo sapiens genes, from OCR of the figure and alias matching: TLR3, TANK, TBK1, IRF3

Caption: Model of HAV interaction with the dsRNA-induced IRF-3 activation pathway. Intracellular dsRNA binds to RIG-I, which regulates downstream activation of IKKɛ or TBK1, which form a complex with adapters, such as TANK (), by still unknown intermediate components. Activated IKKɛ/TBK1 then phosphorylate IRF-3, leading to its dimerization, nuclear translocation, and transactivity. Extracellular dsRNA binds to TLR3 associated with intracellular vesicles, inducing recruitment of TBK1 and IRF-3 via its adapter TRIF, resulting in IRF-3 phosphorylation and activation. Hepatitis A virus suppresses intracellular dsRNA-induced RIG-I-mediated IRF-3 phosphorylation by a mechanism acting upstream of IKKɛ/TBK1. Additionally, HAV negatively affects TRIF-induced IRF-3 activation, probably inhibiting TLR3 signaling as well.
